Organisms with evidence: not recorded in this copy
Source: MetaCyc
The source copy stores no step order; order and directions below are inferred from shared metabolites.

Steps:
1. daidzin + H2O => daidzein + D-glucopyranose (EC 3.2.1.62)
   enzyme: isoflavone-7-O-glucoside β-glucosidase, gene not recorded; inhibited by Hg2+
2. daidzein + NADPH + H+ => (R)-dihydrodaidzein + NADP+ (EC 1.3.1.M28)
   enzyme: daidzein reductase, encoded by l-dznr (E1CIA4); cofactors: a [4Fe-4S] iron-sulfur cluster
3. (R)-dihydrodaidzein <=> (S)-dihydrodaidzein (EC 5.1.99.-)
   enzyme: dihydrodaizein racemase, gene not recorded
4. 2 (3S,4R)-tetrahydrodaidzein => (S)-equol + (S)-dihydrodaidzein + H2O
   enzyme: tetrahydrodaidzein dehydratase, encoded by l-thdr (E7FL40)
   follows step 5
5. (S)-dihydrodaidzein + NADPH + H+ => (3S,4R)-tetrahydrodaidzein + NADP+ (EC 1.3.1.-)
   enzyme: dihydrodaidzein reductase, encoded by l-dhdr (E7FL41)
   follows step 3

Genes (3): l-dznr, l-thdr, l-dhdr

Pathway name: daidzin and daidzein degradation

Identifier: PWY-6996
Synonyms: (S)-equol biosynthesis
Pathway class: Flavonoid Degradation
Expected taxonomic range: Bacteria
